SynGO synapse annotation of Sparcl1
GO-CAM causal activity model. Organism: Rattus norvegicus.
Rationale: The synaptogenic activity of Hevin/SPARCL1 is antagonized by SPARC (Fig. 4C). Hevin is locally required for synapse formation (SynGO ID 1004) (Sing et al (2016), PMID: 26771491), at retinocollicular synapses. 20/11/2017 Pim - Note this protein is secreted from glial cells and is a regulator of synapse formation.. Experimental description: "RGCs were purified by sequential immunopanning to greater than 99.5% purity from P5 to P7 Sprague-Dawley rats (Charles River)...", p E448

Annotated activities:
1. activity of Sparcl1 [cell-based assay, confocal microscopy, immunodetection assay, pharmacological assay: PMID 21788491]
   part of: regulation of synapse organization (occurs in glutamatergic synapse (part of midbrain)) [PMID 21788491]

Gene products: Sparcl1